Intracellular demand in Escherichia coli O127:H6 str. E2348/69
Subsystem of iE2348C_1286, a genome-scale metabolic model of Escherichia coli O127:H6 str. E2348/69. It holds 7 reactions.

Boundary reactions, cytosol, leaves the system: P-Cresol; 5'-deoxyribose; Aminoacetaldehyde; S-Adenosyl-4-methylthio-2-oxobutanoate; (2R,4S)-2-methyl-2,3,3,4-tetrahydroxytetrahydrofuran; Oxamate.
Boundary reactions, periplasm, leaves the system: 2 3 2'3' Tetrakis beta hydroxymyristoyl D glucosaminyl 1 6 beta D glucosamine 1 4' bisphosphate.